Pathway figure: Recent progress (2015–2020) in the investigation of the pharmacological effects and mechanisms of ginsenoside Rb1, a main active ingredient in Panax ginseng Meyer
Paper: Recent progress (2015–2020) in the investigation of the pharmacological effects and mechanisms of ginsenoside Rb1, a main active ingredient in Panax ginseng Meyer. Zuan Lin, et al. J Ginseng Res. 2022 Jan;46(1):39-53. PMC8753521, F5
Candidate Homo sapiens genes, from OCR of the figure and alias matching: MTOR, PTEN, HMGB1, MMP13, RHO, VEGFA, RB1, OGT, RYR2, MPC1, GCLM, NLK, ADIPOR2, GCLC, ADIPOR1, CXCR4, STAT3, SIRT1

Caption: The main target and signal pathway network of ginsenoside Rb1 in the nervous system, cardiovascular disease, diabetes and its complications, and so on. The dots represent the primary target or pathway of ginsenoside Rb1 action. Among them, red indicates up-regulation or activation, and blue indicates down-regulation or inhibition.
